TMEM140 (Homo sapiens): relations recorded in Comparative Toxicogenomics Database
This database curates links between chemicals and genes. Its gene-to-gene pairs are inferred by rule, often only because both genes are linked to the same chemical, so the cited papers may not show a direct effect.

TMEM140 has its expression controlled by INS [PMID 28628672]; PPARA [PMID 19710929].
TMEM140 is affected by 17beta-estradiol [PMID 21632981]; 2,3,7,8-tetrachlorodibenzodioxine [PMID 19933214, 20106945, 21632981]; 3-isobutyl-1-methyl-7H-xanthine [PMID 28628672]; S-(1,2-dichlorovinyl)-L-cysteine [PMID 35811015]; all-trans-retinoic acid [PMID 33167477]; amphotericin B [PMID 28534445]; aristolochic acid A [PMID 33212167]; arsenite(3-) [PMID 23974009]; azathioprine [PMID 22623647]; benzo[a]pyrene [PMID 20106945, 21569818, 21632981, 22316170, 27901495]; bisphenol A [PMID 25181051, 27685785, 28628672, 29275510]; cobalt dichloride [PMID 20105288]; copper(II) sulfate [PMID 19549813]; cyclosporin A [PMID 20106945, 25562108]; dexamethasone [PMID 28628672]; dicrotophos [PMID 28302478]; disodium selenite [PMID 18175754]; diuron [PMID 35967413]; hydrogen peroxide [PMID 18951874]; indometacin [PMID 28628672]; lipopolysaccharide [PMID 35811015]; paracetamol [PMID 26690555]; pirinixic acid [PMID 19710929]; polychlorobiphenyl [PMID 21334430]; quercetin [PMID 21632981].
TMEM140 is affected by sodium arsenite [PMID 34032870]; urethane [PMID 28818685]; valproic acid [PMID 29154799].